Regulator: TGFb
Type: protein family
Organism: Homo sapiens
Identifier: SIGNOR-PF5
Members: TGFB1, TGFB3, TGFB2

Targets:
1. TGFb (protein family) up-regulates Angiogenesis (phenotype) (indirect). PMID 17326328
2. TGFb (protein family) up-regulates SMAD3 (indirect); target in SMAD3/SMAD4. PMID 12524424
3. TGFb (protein family) up-regulates the activity of TGFBR2 by binding. PMID 22703233, PMID 22326956
4. TGFb (protein family) increases the expression of SMAD2/SMAD4 (complex) by transcriptional regulation (indirect). PMID 30017632
5. TGFb (protein family) increases the expression of SMAD3/SMAD4 (complex) by transcriptional regulation (indirect). PMID 30017632
6. TGFb (protein family) increases the expression of SNAI1 by transcriptional regulation. PMID 29305973